Enzyme: CDK19
Organism: Homo sapiens
Modification: phosphorylation
Protein name: Cyclin-dependent kinase 19

Substrates and sites (the sources may list a subunit or partner of the modifying enzyme):
- AMPH: Ser272 [HPRD, PhosphoSite, phosphoELM]; Ser276 [HPRD, PhosphoSite, phosphoELM]; Ser285 [HPRD, PhosphoSite, phosphoELM]
- CDK16: Ser169 [HPRD, PhosphoSite, phosphoELM]
- CSNK2A1: Thr344 [HPRD, PhosphoSite, phosphoELM]; Thr360 [HPRD, PhosphoSite, phosphoELM]; Ser362 [HPRD, PhosphoSite, phosphoELM]; Ser370 [HPRD, PhosphoSite, phosphoELM]
- CSNK2B: Ser209 [HPRD, PhosphoSite, phosphoELM]
- DAB1: Ser491 [HPRD, PhosphoSite, phosphoELM]; Ser515 [HPRD, phosphoELM]
- EIF3F: Ser46 [HPRD, KEA, PhosphoSite, RLIMS-P, Sparser, phosphoELM; PMID 12446680, 19854136]; Thr119 [PhosphoSite]
- ESR1: Ser104 [HPRD, PhosphoSite, phosphoELM]; Ser106 [HPRD, PhosphoSite, phosphoELM]
- FZR1: Ser151 [HPRD, PhosphoSite, phosphoELM]; Ser163 [HPRD, PhosphoSite, phosphoELM]
- GRIN2A: Ser1232 [HPRD, phosphoELM]
- KIF11: Thr926 [HPRD, PhosphoSite, phosphoELM]
- LMNA: Thr19 [HPRD, PhosphoSite, phosphoELM]; Ser22 [HPRD, PhosphoSite, phosphoELM]
- LMNB1: Ser23 [HPRD, PhosphoSite, phosphoELM]; Ser393 [HPRD, PhosphoSite, phosphoELM]
- MAP2K1: Thr286 [HPRD, PhosphoSite, phosphoELM]
- MAPT: Ser537 [HPRD, PhosphoSite, phosphoELM]; Thr540 [HPRD, PhosphoSite, phosphoELM]; Thr547 [HPRD, PhosphoSite, phosphoELM]; Thr552 [HPRD, PhosphoSite, phosphoELM]; Thr566 [HPRD, PhosphoSite, phosphoELM]; Ser570 [HPRD, PhosphoSite, phosphoELM]; Thr708 [HPRD, PhosphoSite, phosphoELM]; Ser731 [HPRD, PhosphoSite, phosphoELM]; Ser739 [HPRD, PhosphoSite, phosphoELM]
- MIR9-1HG: Ser60 [phosphoELM]
- MYOD1: Ser201 [phosphoELM]
- NES: Thr315 [HPRD, PhosphoSite, phosphoELM]; Thr1299 [HPRD, phosphoELM]
- NOTCH1: Thr2511 [PhosphoSite, SIGNOR; PMID 25344755]; Ser2513 [PhosphoSite, SIGNOR; PMID 25344755]; Ser2516 [PhosphoSite, SIGNOR; PMID 25344755]
- PAK1: Ser174 [HPRD, PhosphoSite, SIGNOR; PMID 19520772]; Thr212 [HPRD, PhosphoSite, phosphoELM]
- PPP1CA: Thr331 [HPRD, PhosphoSite, phosphoELM]
- PPP1R1B: Thr75 [HPRD, PhosphoSite, phosphoELM]
- PSEN1: Thr354 [HPRD, PhosphoSite, phosphoELM]
- PTPN1: Ser386 [HPRD, PhosphoSite, phosphoELM]
- RAB4A: Ser204 [HPRD, PhosphoSite, phosphoELM]
- RB1: Ser249 [HPRD, PhosphoSite, phosphoELM]; Thr252 [HPRD, PhosphoSite, phosphoELM]; Thr373 [HPRD, PhosphoSite, phosphoELM]; Ser807 [HPRD, PhosphoSite, phosphoELM]; Ser811 [HPRD, PhosphoSite, phosphoELM]
- RBL2: Ser413 [HPRD, PhosphoSite, phosphoELM]; Thr417 [HPRD, PhosphoSite, phosphoELM]; Thr642 [HPRD, PhosphoSite, phosphoELM]; Ser662 [HPRD, PhosphoSite, phosphoELM]; Ser688 [HPRD, PhosphoSite, phosphoELM]; Thr694 [HPRD, PhosphoSite, phosphoELM]; Ser1044 [HPRD, PhosphoSite, phosphoELM]; Ser1068 [HPRD, PhosphoSite, phosphoELM]; Ser1080 [HPRD, PhosphoSite, phosphoELM]; Thr1097 [HPRD, PhosphoSite, phosphoELM]; Ser1112 [HPRD, PhosphoSite, phosphoELM]
- SRC: Ser75 [HPRD, PhosphoSite, phosphoELM]
- STMN1: Ser38 [HPRD, PhosphoSite, phosphoELM]
- SYN1: Ser551 [HPRD, PhosphoSite, phosphoELM]
- TP53: Ser33 [HPRD, PhosphoSite, phosphoELM]